MNXR194551: reaction in the MetaNetX namespace

Reaction: kynurenate (MNXM1113) + L-2-aminopentanoate (MNXM4024) + H2O (WATER) = 2-oxopentanoate (MNXM4302) + L-kynurenine (MNXM733142)
Mass and charge balanced.
Compounds:
- kynurenate (MNXM1113; chebi:58454), C10H6NO3, charge -1, SMILES O=C([O-])C1=NC2=C(C=CC=C2)C(O)=C1
- L-2-aminopentanoate (MNXM4024; chebi:58441), C5H11NO2, charge 0, SMILES CCC[C@H]([NH3+])C(=O)[O-]
- H2O (WATER; mnx:WATER), H2O, charge 0, SMILES [H]O[H]
- 2-oxopentanoate (MNXM4302; chebi:28644), C5H7O3, charge -1, SMILES CCCC(=O)C(=O)[O-]
- L-kynurenine (MNXM733142; chebi:57959), C10H12N2O3, charge 0, SMILES NC1=CC=CC=C1C(=O)C[C@H]([NH3+])C(=O)[O-]

The same reaction in each source database:
- Rhea 66076: 2-oxopentanoate + L-kynurenine = L-2-aminopentanoate + kynurenate + H2O
